Pathway: Glutathione metabolism
KEGG reference pathway map00480
Class: Metabolism > Metabolism of other amino acids

Glutathione biosynthesis, glutamate => glutathione (module M00118):
1. L-Glutamate => gamma-L-Glutamyl-L-cysteine. Reaction R00894: ATP + L-Glutamate + L-Cysteine <=> ADP + Orthophosphate + gamma-L-Glutamyl-L-cysteine [EC 6.3.2.2]. Catalysed by glutamate---cysteine ligase (gshA, egtA, K01919); glutamate---cysteine ligase / carboxylate-amine ligase (gshA, ybdK, K06048); glutamate---cysteine ligase catalytic subunit (GCLC, K11204); glutamate---cysteine ligase regulatory subunit (GCLM, K11205); glutamate---cysteine ligase / glutathione synthase (gshAB, K28983). Genes: human GCLC, GCLM; budding yeast GSH1; Arabidopsis GSH1; E. coli gshA, ybdK.
2. gamma-L-Glutamyl-L-cysteine => Glutathione. Reaction R00497: ATP + gamma-L-Glutamyl-L-cysteine + Glycine <=> ADP + Orthophosphate + Glutathione [EC 6.3.2.3]. Catalysed by glutathione synthase (gshB, K01920); glutathione synthase (GSS, K21456); glutamate---cysteine ligase / glutathione synthase (gshAB, K28983). Genes: human GSS; budding yeast GSH2; Arabidopsis GSH2; E. coli gshB.

Further reactions:
* gamma-L-Glutamyl-L-cysteine => L-Cysteine + 5-Oxoproline. Reaction R02743: gamma-L-Glutamyl-L-cysteine <=> 5-Oxoproline + L-Cysteine [EC 4.3.2.9]. Catalysed by gamma-glutamylcyclotransferase (GGCT, K00682); gamma-glutamylcyclotransferase, plant (GGCT, K22596). Genes: human GGCT; Arabidopsis AT1G44790, AT4G31290, AT5G26220.
* 5-Oxoproline => L-Glutamate. Reaction R00251: ATP + 5-Oxoproline + 2 H2O <=> ADP + Orthophosphate + L-Glutamate [EC 3.5.2.9]. Catalysed by 5-oxoprolinase (ATP-hydrolysing) (OPLAH, OXP1, K01469); 5-oxoprolinase (ATP-hydrolysing) subunit A (pxpA, K07160); 5-oxoprolinase (ATP-hydrolysing) subunit B (pxpB, K23123); 5-oxoprolinase (ATP-hydrolysing) subunit C (pxpC, K23124). Genes: human OPLAH; budding yeast OXP1; Arabidopsis OXP1; E. coli pxpA, pxpB, pxpC.
* Glutathione => Glutathione disulfide. Reaction R00120: Oxygen + 2 Glutathione <=> Glutathione disulfide + Hydrogen peroxide [EC 1.8.3.3]. Enzyme: glutathione oxidase.
* NADPH + Glutathione disulfide => NADP+ + Glutathione. Reaction R00115: 2 Glutathione + NADP+ <=> Glutathione disulfide + NADPH + H+ [EC 1.8.1.7]. Catalysed by glutathione reductase (NADPH) (GSR, gor, K00383). Genes: human GSR; budding yeast GLR1; Arabidopsis GR1, GR; E. coli gor.
* Glutathione => Glutathione disulfide. Reaction R00274: Hydrogen peroxide + 2 Glutathione <=> Glutathione disulfide + 2 H2O [EC 1.11.1.9]. Catalysed by glutathione peroxidase (gpx, btuE, K00432). Genes: human GPX6, GPX1, GPX2, GPX3, GPX5, GPX7, GPX8; Arabidopsis GPX8, GPX1, GPX2, GPX3, GPX4, GPX5, GPX6, GPX7; E. coli btuE.
* Glutathione disulfide <=> Glutathione. Reaction R01111: CoA + Glutathione disulfide <=> CoA-glutathione + Glutathione [EC 1.8.4.3]. Enzyme: glutathione---CoA-glutathione transhydrogenase.
* Glutathione => Cys-Gly + L-Glutamate. Reaction R00494: Glutathione + H2O <=> Cys-Gly + L-Glutamate [EC 3.4.19.13]. Catalysed by gamma-glutamyltranspeptidase / glutathione hydrolase (ggt, K00681); gamma-glutamyltranspeptidase / glutathione hydrolase / leukotriene-C4 hydrolase (GGT1_5, CD224, K18592). Genes: human GGT6, GGT1, GGT7, GGT5, GGT2; budding yeast ECM38; Arabidopsis GGT3, GGT4, GGT1, GGT2; E. coli ggt.
* Cys-Gly => Glycine + L-Cysteine. Reaction R00899: Cys-Gly + H2O <=> L-Cysteine + Glycine [EC 3.4.11.1, 3.4.11.2, 3.4.11.23, 3.4.13.-]. Catalysed by leucyl aminopeptidase (CARP, pepA, K01255); aminopeptidase N (pepN, K01256); dipeptidase D (pepD, K01270); PepB aminopeptidase (pepB, K07751); aminopeptidase N (ANPEP, CD13, K11140); cytosol aminopeptidase (LAP3, K11142); Cys-Gly metallodipeptidase DUG1 (DUG1, K15428). Genes: human ANPEP, LAP3; budding yeast DUG1; Arabidopsis LAP1, AT4G30910, LAP2, AT1G63770; E. coli pepA, pepN, pepD, pepB.
* Glutathione <=> Glutathione disulfide. Reaction R01108: Dehydroascorbate + 2 Glutathione <=> Glutathione disulfide + Ascorbate [EC 1.8.5.1]. Catalysed by glutathione dehydrogenase/transferase (DHAR, K21888). Genes: Arabidopsis AT1G19550, DHAR1, DHAR2, DHAR3.
* Glutathione disulfide <=> Glutathione. Reaction R03984: Pyrimidodiazepine + Glutathione disulfide + H2O <=> 6-Pyruvoyltetrahydropterin + 2 Glutathione [EC 1.5.4.1]. Catalysed by pyrimidodiazepine synthase (SE, K00310).
* Glutathione <=> Glutathione disulfide. Reaction R01109: Cystine + 2 Glutathione <=> Glutathione disulfide + 2 Cysteine [EC 1.8.4.4]. Enzyme: glutathione---cystine transhydrogenase.
* Glutathione disulfide <=> Glutathione. Reaction R04039: [Xanthine dehydrogenase] + Glutathione disulfide <=> [Xanthine oxidase] + 2 Glutathione [EC 1.8.4.7]. Enzyme: enzyme-thiol transhydrogenase (glutathione-disulfide).
* Glutathione <=> Glutathione disulfide. Reaction R01110: Homocystine + 2 Glutathione <=> Glutathione disulfide + 2 Homocysteine [EC 1.8.4.1]. Enzyme: glutathione---homocystine transhydrogenase.
* Glutathione + L-Amino acid => (5-L-Glutamyl)-L-amino acid + Cys-Gly. Reaction R01262: Glutathione + L-Amino acid <=> Cys-Gly + (5-L-Glutamyl)-L-amino acid [EC 2.3.2.2]. Catalysed by gamma-glutamyltranspeptidase / glutathione hydrolase (ggt, K00681); gamma-glutamyltranspeptidase / glutathione hydrolase / leukotriene-C4 hydrolase (GGT1_5, CD224, K18592). Genes: human GGT6, GGT1, GGT7, GGT5, GGT2; budding yeast ECM38; Arabidopsis GGT3, GGT4, GGT1, GGT2; E. coli ggt.
* Reaction R03749: (5-L-Glutamyl)-L-amino acid <=> 5-Oxoproline + L-Amino acid [EC 4.3.2.9]. Catalysed by gamma-glutamylcyclotransferase (GGCT, K00682); gamma-glutamylcyclotransferase, plant (GGCT, K22596). Genes: human GGCT; Arabidopsis AT1G44790, AT4G31290, AT5G26220.
* Glutathione <=> Glutathione disulfide. Reaction R01875: Thiosulfate + 2 Glutathione + H+ <=> Sulfite + Glutathione disulfide + Hydrogen sulfide [EC 2.8.1.3]. Enzyme: thiosulfate---thiol sulfurtransferase.
* Spermidine + Glutathione => Glutathionylspermidine. Reaction R01917: ATP + Glutathione + Spermidine <=> ADP + Orthophosphate + Glutathionylspermidine [EC 6.3.1.8, 6.3.1.9]. Catalysed by glutathionylspermidine amidase/synthetase (gsp, K01460); trypanothione synthetase/amidase (TRYS, K01833); glutathionylspermidine synthase (GSP, K01917). Genes: E. coli gss.
* Glutathionylspermidine => Spermidine + Glutathione. Reaction R01918: Glutathionylspermidine + H2O <=> Glutathione + Spermidine [EC 3.5.1.78, 3.5.1.-]. Catalysed by glutathionylspermidine amidase/synthetase (gsp, K01460); trypanothione synthetase/amidase (TRYS, K01833). Genes: E. coli gss.
* Glutathione => Glutathione disulfide. Reaction R02824: Insulin + 2 Glutathione <=> Reduced insulin + Glutathione disulfide [EC 1.8.4.2]. Catalysed by protein-disulfide reductase (glutathione) (TXNDC12, K05360). Genes: human TXNDC12.
* Glutathione => Glutathione disulfide. Reaction R03167: Lipid hydroperoxide + 2 Glutathione <=> Lipid + Glutathione disulfide + 2 H2O [EC 1.11.1.12]. Catalysed by phospholipid-hydroperoxide glutathione peroxidase (GPX4, K05361). Genes: human GPX4.
* RX + Glutathione => R-S-Glutathione. Reaction R03522: RX + Glutathione <=> Halide + R-S-Glutathione [EC 2.5.1.18]. Catalysed by glutathione S-transferase (GST, gst, K00799); prostaglandin-H2 D-isomerase / glutathione transferase (HPGDS, K04097); glutathione S-transferase kappa 1 (GSTK1, K13299); glutathione dehydrogenase/transferase (DHAR, K21888); glutathione S-transferase P (GSTP, K23790); glutathione transferase (LANCL1, K25210); glutathione dehydrogenase/transferase (GTO, K29001). Genes: human GSTO2, GSTA5, GSTT4, GSTA1, GSTA2, GSTA3, GSTA4, GSTM1, GSTM2, GSTM3, GSTM4, GSTM5, GSTP1, GSTT1, GSTT2, MGST1, MGST2, MGST3, GSTT2B, GSTO1, HPGDS, GSTK1, LANCL1; budding yeast GTT1, URE2; Arabidopsis GSTF7, GSTF6, GSTF5, GSTF4, GSTU18, ERD9, GSTU24, GSTU25, GSTU26, GSTU13, GSTU14, GSTF14, GSTU28, GSTU15, GSTU16, AT1G65820, GSTU12, GSTU11, GSTU10, GSTU23, GSTU22, GSTU21, GSTU20, GSTU19, GSTF3, GSTU7, GSTU6, GSTU5, GSTU4, GSTU3, GSTU2, GSTU1, GSTF9, GSTF10, GSTF8, GSTF11, GSTU8, GSTU27, GSTL2, ATGSTF13, GSTF2, GSTL1, GSTL3, GSTF12, GSTT1, GSTT3, GSTT2, GSTU9, AT1G19550, DHAR1, DHAR2, DHAR3; E. coli gstB, gstA, yfcF.
* R-S-Glutathione => R-S-Cysteinylglycine + L-Glutamate. Reaction R03916: R-S-Glutathione + H2O <=> R-S-Cysteinylglycine + L-Glutamate [EC 2.3.2.2]. Catalysed by gamma-glutamyltranspeptidase / glutathione hydrolase (ggt, K00681); gamma-glutamyltranspeptidase / glutathione hydrolase / leukotriene-C4 hydrolase (GGT1_5, CD224, K18592). Genes: human GGT6, GGT1, GGT7, GGT5, GGT2; budding yeast ECM38; Arabidopsis GGT3, GGT4, GGT1, GGT2; E. coli ggt.
* R-S-Cysteinylglycine => S-Substituted L-cysteine + Glycine. Reaction R04951: R-S-Cysteinylglycine + H2O <=> S-Substituted L-cysteine + Glycine [EC 3.4.11.1, 3.4.11.2, 3.4.11.23, 3.4.13.-]. Catalysed by leucyl aminopeptidase (CARP, pepA, K01255); aminopeptidase N (pepN, K01256); dipeptidase D (pepD, K01270); PepB aminopeptidase (pepB, K07751); aminopeptidase N (ANPEP, CD13, K11140); cytosol aminopeptidase (LAP3, K11142); Cys-Gly metallodipeptidase DUG1 (DUG1, K15428). Genes: human ANPEP, LAP3; budding yeast DUG1; Arabidopsis LAP1, AT4G30910, LAP2, AT1G63770; E. coli pepA, pepN, pepD, pepB.
* S-Substituted L-cysteine + Acetyl-CoA => S-Substituted N-acetyl-L-cysteine. Reaction R04950: Acetyl-CoA + S-Substituted L-cysteine <=> CoA + S-Substituted N-acetyl-L-cysteine [EC 2.3.1.80]. Catalysed by N-acetyltransferase 8 (NAT8, K20838). Genes: human NAT8.
* Glutathione => Glutathione disulfide. Reaction R03915: Protein dithiol + Glutathione disulfide <=> Protein disulfide + 2 Glutathione [EC 1.8.4.2]. Catalysed by protein-disulfide reductase (glutathione) (TXNDC12, K05360). Genes: human TXNDC12.
* Spermine + Glutathione => Glutathionylspermine. Reaction R08352: ATP + Glutathione + Spermine <=> ADP + Orthophosphate + Glutathionylspermine [EC 6.3.1.9]. Catalysed by trypanothione synthetase/amidase (TRYS, K01833).
* Glutathionylspermine => Bis(glutathionyl)spermine. Reaction R08353: ATP + Glutathione + Glutathionylspermine <=> ADP + Orthophosphate + Bis(glutathionyl)spermine [EC 6.3.1.9]. Catalysed by trypanothione synthetase/amidase (TRYS, K01833).
* Aminopropylcadaverine + Glutathione => Glutathionylaminopropylcadaverine. Reaction R08354: ATP + Glutathione + Aminopropylcadaverine <=> ADP + Orthophosphate + Glutathionylaminopropylcadaverine [EC 6.3.1.9]. Catalysed by trypanothione synthetase/amidase (TRYS, K01833).
* Glutathionylaminopropylcadaverine => Homotrypanothione. Reaction R08355: ATP + Glutathione + Glutathionylaminopropylcadaverine <=> ADP + Orthophosphate + Homotrypanothione [EC 6.3.1.9]. Catalysed by trypanothione synthetase/amidase (TRYS, K01833).
* Homotrypanothione => Glutathionylaminopropylcadaverine. Reaction R08351: Homotrypanothione + H2O <=> Glutathione + Glutathionylaminopropylcadaverine [EC 3.5.1.-]. Catalysed by trypanothione synthetase/amidase (TRYS, K01833).
* Reaction R11861: Glutathione <=> Cys-Gly + 5-Oxoproline [EC 4.3.2.7]. Catalysed by glutathione-specific gamma-glutamylcyclotransferase (CHAC, chaC, K07232). Genes: human CHAC2, CHAC1; budding yeast GCG1; E. coli chaC.
* Glutathione => Glutathione disulfide. Reaction R12578: 2 Glutathione + ROOH <=> Glutathione disulfide + H2O + ROH [EC 1.11.1.27]. Catalysed by peroxiredoxin 6 (PRDX6, K11188); glutathione-dependent peroxiredoxin (pgdX, K24136); glutaredoxin/glutathione-dependent peroxiredoxin (PRX1, K24137); glutaredoxin/glutathione-dependent peroxiredoxin (prx3, K24138). Genes: human PRDX6; budding yeast PRX1; Arabidopsis PER1.
* Spermidine => Spermine. Reaction R02869: S-Adenosylmethioninamine + Spermidine <=> 5'-Methylthioadenosine + Spermine [EC 2.5.1.22]. Catalysed by spermine synthase (SMS, K00802). Genes: human SMS; budding yeast SPE4.
* Glutathionylspermidine => Trypanothione. Reaction R03822: ATP + Glutathionylspermidine + Glutathione <=> ADP + Orthophosphate + Trypanothione [EC 6.3.1.9]. Catalysed by trypanothione synthetase/amidase (TRYS, K01833).
* Trypanothione => Glutathionylspermidine. Reaction R08350: Trypanothione + H2O <=> Glutathione + Glutathionylspermidine [EC 3.5.1.-]. Catalysed by trypanothione synthetase/amidase (TRYS, K01833).
* Trypanothione + Dehydroascorbate => Ascorbate + Trypanothione disulfide. Reaction R08358: Trypanothione + Dehydroascorbate <=> Trypanothione disulfide + Ascorbate. Non-enzymatic.
* NADPH + Trypanothione disulfide => NADP+ + Trypanothione. Reaction R03821: Trypanothione + NADP+ <=> Trypanothione disulfide + NADPH + H+ [EC 1.8.1.12]. Catalysed by trypanothione-disulfide reductase (TRYR, K04283).
* Trypanothione + Tryparedoxin disulfide => Tryparedoxin + Trypanothione disulfide. Reaction R08361: Trypanothione + Tryparedoxin disulfide <=> Trypanothione disulfide + Tryparedoxin. Non-enzymatic.
* Tryparedoxin => Tryparedoxin disulfide. Reaction R08360: Tryparedoxin + ROOH <=> Tryparedoxin disulfide + H2O + ROH [EC 1.11.1.-]. Catalysed by cytosolic tryparedoxin peroxidase, trypanosomatid typical 2-Cys peroxiredoxin (TRYP, K11185); mitochondrial tryparedoxin peroxidase, trypanosomatid typical 2-Cys peroxiredoxin (MTRYP, K11186); glutathione peroxidase-type tryparedoxin peroxidase (TDPX, K11207).
* Tryparedoxin => Tryparedoxin disulfide. Reaction R08363: 2'-Deoxyribonucleoside diphosphate + Tryparedoxin disulfide + H2O <=> Ribonucleoside diphosphate + Tryparedoxin [EC 1.17.4.1]. Catalysed by ribonucleoside-diphosphate reductase subunit M1 (RRM1, K10807); ribonucleoside-diphosphate reductase subunit M2 (RRM2, K10808). Genes: human RRM1, RRM2B, RRM2; budding yeast RNR1, RNR3, RNR4, RNR2; Arabidopsis RNR1, RNR2A, TSO2.
* Trypanothione => Trypanothione disulfide. Reaction R08362: Trypanothione + ROOH <=> Trypanothione disulfide + H2O + ROH [EC 1.11.1.-]. Catalysed by cytosolic tryparedoxin peroxidase, trypanosomatid typical 2-Cys peroxiredoxin (TRYP, K11185); mitochondrial tryparedoxin peroxidase, trypanosomatid typical 2-Cys peroxiredoxin (MTRYP, K11186).
* Trypanothione => Trypanothione disulfide. Reaction R08364: 2'-Deoxyribonucleoside diphosphate + Trypanothione disulfide + H2O <=> Ribonucleoside diphosphate + Trypanothione [EC 1.17.4.1]. Catalysed by ribonucleoside-diphosphate reductase subunit M1 (RRM1, K10807); ribonucleoside-diphosphate reductase subunit M2 (RRM2, K10808). Genes: human RRM1, RRM2B, RRM2; budding yeast RNR1, RNR3, RNR4, RNR2; Arabidopsis RNR1, RNR2A, TSO2.
* NADP+ => NADPH. Reaction R00267: Isocitrate + NADP+ <=> 2-Oxoglutarate + CO2 + NADPH + H+ [EC 1.1.1.42]. Catalysed by isocitrate dehydrogenase (IDH1, IDH2, K00031). Genes: human IDH1, IDH2; budding yeast IDP1, IDP2, IDP3; Arabidopsis ICDH, cICDH, AT5G14590; E. coli icd.
* NADP+ => NADPH. Reaction R01528: 6-Phospho-D-gluconate + NADP+ <=> D-Ribulose 5-phosphate + CO2 + NADPH + H+ [EC 1.1.1.351, 1.1.1.44]. Catalysed by 6-phosphogluconate dehydrogenase (PGD, gnd, K00033). Genes: human PGD; budding yeast GND2, GND1; Arabidopsis AT1G64190, AT3G02360, AT5G41670; E. coli gnd.
* NADP+ => NADPH. Reaction R02034: 6-Phospho-D-gluconate + NADP+ <=> 6-Phospho-2-dehydro-D-gluconate + NADPH + H+ [EC 1.1.1.43]. Catalysed by phosphogluconate 2-dehydrogenase (K00032).
* NADP+ => NADPH. Reaction R02736: beta-D-Glucose 6-phosphate + NADP+ <=> D-Glucono-1,5-lactone 6-phosphate + NADPH + H+ [EC 1.1.1.363, 1.1.1.49]. Catalysed by glucose-6-phosphate 1-dehydrogenase (G6PD, zwf, K00036). Genes: human G6PD; budding yeast ZWF1; Arabidopsis G6PD4, G6PD3, G6PD5, G6PD2, G6PD1, G6PD6; E. coli zwf.
* Ascorbate => Dehydroascorbate. Reaction R00644: Ascorbate + Hydrogen peroxide <=> Dehydroascorbate + 2 H2O [EC 1.11.1.11]. Catalysed by L-ascorbate peroxidase (K00434). Genes: Arabidopsis APX1, TAPX, APX2, SAPX, APX6, APX3, APX5.
* L-Ornithine => Putrescine. Reaction R00670: L-Ornithine <=> Putrescine + CO2 [EC 4.1.1.17]. Catalysed by ornithine decarboxylase (ODC1, speC, K01581). Genes: human ODC1; budding yeast SPE1; E. coli speF, speC.
* Putrescine => Spermidine. Reaction R01920: S-Adenosylmethioninamine + Putrescine <=> 5'-Methylthioadenosine + Spermidine [EC 2.5.1.16]. Catalysed by spermidine synthase (speE, SRM, K00797); spermidine synthase / saccharopine dehydrogenase (NADP+, L-glutamate-forming) (SPE3-LYS9, K24034). Genes: human SRM; budding yeast SPE3; Arabidopsis SPDS1, SPDS2, SPDS3; E. coli speE.
* Bis-gamma-glutamylcystine => gamma-L-Glutamyl-L-cysteine. Reaction R02742: 2 gamma-L-Glutamyl-L-cysteine + NADP+ <=> Bis-gamma-glutamylcystine + NADPH + H+ [EC 1.8.1.13]. Catalysed by bis-gamma-glutamylcystine reductase (K03423).
* Bis(glutathionyl)spermine disulfide => Bis(glutathionyl)spermine. Reaction R08356: Bis(glutathionyl)spermine + NADP+ <=> Bis(glutathionyl)spermine disulfide + NADPH + H+ [EC 1.8.1.12]. Catalysed by trypanothione-disulfide reductase (TRYR, K04283).
* Homotrypanothione disulfide => Homotrypanothione. Reaction R08357: Homotrypanothione + NADP+ <=> Homotrypanothione disulfide + NADPH + H+ [EC 1.8.1.12]. Catalysed by trypanothione-disulfide reductase (TRYR, K04283).
* Cadaverine => Aminopropylcadaverine. Reaction R08359: S-Adenosylmethioninamine + Cadaverine <=> 5'-Methylthioadenosine + Aminopropylcadaverine [EC 2.5.1.16]. Catalysed by spermidine synthase (speE, SRM, K00797); spermidine synthase / saccharopine dehydrogenase (NADP+, L-glutamate-forming) (SPE3-LYS9, K24034). Genes: human SRM; budding yeast SPE3; Arabidopsis SPDS1, SPDS2, SPDS3; E. coli speE.

Modules:
* Glutathione biosynthesis, glutamate => glutathione (M00118)

Network elements (human):
* 5-Oxoproline metabolism (N00899)
* Glutathione reduction (N00904)
* NADP+ reduction (N00905)
* Glutathione biosynthesis (N01589)

Related pathways:
* Arginine biosynthesis (map00220)
* Alanine, aspartate and glutamate metabolism (map00250)
* Cysteine and methionine metabolism (map00270)
* Taurine and hypotaurine metabolism (map00430)
* Cyanoamino acid metabolism (map00460)

Cross-references:
* GO: 0006749

References:
* Josch C et al. Identification of cytosolic leucyl aminopeptidase (EC 3.4.11.1) as the major cysteinylglycine-hydrolysing activity in rat liver. Biol Chem 384:213-8 (2003) doi:10.1515/BC.2003.023
* Chu L et al. A 52-kDa leucyl aminopeptidase from treponema denticola is a cysteinylglycinase that mediates the second step of glutathione metabolism. J Biol Chem 283:19351-8 (2008) doi:10.1074/jbc.M801034200
* Cappiello M et al. New role for leucyl aminopeptidase in glutathione turnover. Biochem J 378:35-44 (2004) doi:10.1042/BJ20031336
* Suzuki H et al. Aminopeptidases A, B, and N and dipeptidase D are the four cysteinylglycinases of Escherichia coli K-12. J Bacteriol 183:1489-90 (2001) doi:10.1128/JB.183.4.1489-1490.2001
* Oza SL et al. Trypanothione biosynthesis in Leishmania major. Mol Biochem Parasitol 139:107-16 (2005) doi:10.1016/j.molbiopara.2004.10.004
* Oza SL et al. Characterization of recombinant glutathionylspermidine synthetase/amidase from Crithidia fasciculata. Biochem J 364:679-86 (2002) doi:10.1042/BJ20011370
* Tetaud E et al. Cloning and characterization of the two enzymes responsible for trypanothione biosynthesis in Crithidia fasciculata. J Biol Chem 273:19383-90 (1998) PMID:9677355
* Ariyanayagam MR et al. Bis(glutathionyl)spermine and other novel trypanothione analogues in Trypanosoma cruzi. J Biol Chem 278:27612-9 (2003) doi:10.1074/jbc.M302750200
* Oza SL et al. Properties of trypanothione synthetase from Trypanosoma brucei. Mol Biochem Parasitol 131:25-33 (2003) doi:10.1016/S0166-6851(03)00176-2
* Oza SL et al. A single enzyme catalyses formation of Trypanothione from glutathione and spermidine in Trypanosoma cruzi. J Biol Chem 277:35853-61 (2002) doi:10.1074/jbc.M204403200
* Comini M et al. Trypanothione synthesis in crithidia revisited. J Biol Chem 280:6850-60 (2005) doi:10.1074/jbc.M404486200
* Hunter KJ et al. Identification and biosynthesis of N1,N9-bis(glutathionyl)aminopropylcadaverine (homotrypanothione) in Trypanosoma cruzi. Eur J Biochem 226:1019-27 (1994) PMID:7813456
* Krauth-Siegel RL et al. The parasite-specific trypanothione metabolism of trypanosoma and leishmania. Biol Chem 384:539-49 (2003) doi:10.1515/BC.2003.062
* Krauth-Siegel RL and Comini MA. Redox control in trypanosomatids, parasitic protozoa with trypanothione-based thiol metabolism. Biochim Biophys Acta 1780:1236-48 (2008) doi:10.1016/j.bbagen.2008.03.006
* Krauth-Siegel RL and Ludemann H. Reduction of dehydroascorbate by trypanothione. Mol Biochem Parasitol 80:203-8 (1996) PMID:8892297
* Dormeyer M et al. Trypanothione-dependent synthesis of deoxyribonucleotides by Trypanosoma brucei ribonucleotide reductase. J Biol Chem 276:10602-6 (2001) doi:10.1074/jbc.M010352200
* Schmidt H and Krauth-Siegel RL. Functional and physicochemical characterization of the thioredoxin system in Trypanosoma brucei. J Biol Chem 278:46329-36 (2003) doi:10.1074/jbc.M305338200
* Tetaud E and Fairlamb AH. Cloning, expression and reconstitution of the trypanothione-dependent peroxidase system of Crithidia fasciculata. Mol Biochem Parasitol 96:111-23 (1998) PMID:9851611
* Castro H et al. Complementary antioxidant defense by cytoplasmic and mitochondrial peroxiredoxins in Leishmania infantum. Free Radic Biol Med 33:1552-62 (2002) doi:10.1016/S0891-5849(02)01089-4
* Wilkinson SR et al. Distinct mitochondrial and cytosolic enzymes mediate trypanothione-dependent peroxide metabolism in Trypanosoma cruzi. J Biol Chem 275:8220-5 (2000) doi:10.1074/jbc.275.11.8220
* Konig J and Fairlamb AH. A comparative study of type I and type II tryparedoxin peroxidases in Leishmania major. FEBS J 274:5643-58 (2007) doi:10.1111/j.1742-4658.2007.06087.x
* Hillebrand H et al. A second class of peroxidases linked to the trypanothione metabolism. J Biol Chem 278:6809-15 (2003) doi:10.1074/jbc.M210392200
* Soksawatmaekhin W et al. Excretion and uptake of cadaverine by CadB and its physiological functions in Escherichia coli. Mol Microbiol 51:1401-12 (2004) doi:10.1046/j.1365-2958.2003.03913.x
* Pegg AE et al. Specificity of mammalian spermidine synthase and spermine synthase. Biochem J 197:315-20 (1981) PMID:6798961
* PubMed ids linked to this entry: 10713147, 11150302, 11157967, 12049631, 12121990, 12446213, 12466271, 12675513, 12750367, 12751784, 12949079, 12967709, 14583094, 14982633, 15537651, 15610825, 17922848, 18395526, 18482986, 6798961, 7813456, 9677355, 9851611, 8892297
